Autonomous Synthesis of Functional, Permanently Phosphorylated Proteins for Defining the Interactome of Monomeric 14-3-3ζ
Autonomous Synthesis of Functional, Permanently Phosphorylated Proteins for Defining the Interactome of Monomeric 14-3-3ζ. Phillip Zhu, et al. ACS Cent Sci. 2023 Apr 26;9(4):816-835. PMC10141581, F1

Mimics and biosynthesis of phosphoserine. (A) Structures of phosphoserine and its mimics. (B) Phosphoserine is a biosynthetic intermediate of serine in E. coli. This pathway can be altered for GCE purposes to elevate (for pSer GCE) or eliminate (for nhpSer GCE) intracellular concentrations of the free phosphoserine amino acid. Residual pSer produced by transaminases other than SerC can be reduced further by overexpression of serB in serC knockout strains.
